# PASK (PAS domain containing serine/threonine kinase)

Organism: Homo sapiens
Source: PhosphoSitePlus kinase-substrate dataset
Notation: residue and position, then seven residues on each side, with modifiable residues in lower case

Substrates (3):
- WDR5 (WD repeat domain 5): S49 AGHTkAVsSVKFsPN in WD40 (in vivo)
- PASK (PAS domain containing serine/threonine kinase): T1165 LFYtFCGtIEYCAPE in Pkinase (in vitro); T1161 ERGKLFYtFCGtIEY in Pkinase (in vitro); T307 VGRARDGtTFPLSLk (in vivo)
- EEF1A1 (eukaryotic translation elongation factor 1 alpha 1): T432 AVRDMrQtVAVGVIk in GTP_EFTU_D3 (in vitro)
